# yitV to yitW operon

Organism: Bacillus subtilis 168
Source: SubtiWiki

Genes in order:
1. yitV (BSU_11150): unknown
2. yitW (BSU_11160): iron-sulphur cluster assembly factor
